Pathway: spermidine biosynthesis
Organism: Prochlorococcus marinus (strain MIT 9515)

Class: Amine and polyamine biosynthesis

Sub-pathway: spermidine from putrescine
Step 1 of 1: Polyamine aminopropyltransferase, gene speE (P9515_18761), UniProt A2BZ72, EC 2.5.1.16
  S-adenosyl 3-(methylsulfanyl)propylamine + putrescine = S-methyl-5'-thioadenosine + spermidine + H(+) [RHEA:12721]
  Location: Cytoplasm
  Function: Catalyzes the irreversible transfer of a propylamine group from the amino donor S-adenosylmethioninamine (decarboxy-AdoMet) to putrescine (1,4-diaminobutane) to yield spermidine.
  Evidence for the pathway: by sequence model
